# Isocitric dehydrogenase 1, MITOCHONDRIAL (Isocitrate dehydrogenase [NADP], mitochondrial, IDP1, UniProt P21954)

Organism: Saccharomyces cerevisiae S288C
EC: 1.1.1.42

## Reactions catalysed
NADP + Isocitric acid => Carbon dioxide + Hydrogen Ion + NADPH + Oxoglutaric acid

## Function
Mitochondrial IDP1 may regulate flux through the tricarboxylic acid cycle and respiration. Its probably critical function is the production of NADPH.